Candidate Homo sapiens genes, from OCR of the figure and alias matching: BCAP31, HNF4A, HNF1A, NFKB1, AKT1, AKT2, AKT3, HYCC1

Caption: HNF4α regulates various pathways involved in HCC progression. HNF4α modulates cell death mechanisms, including ferroptosis, in which it decreases lipid peroxidation, and apoptosis via interactions with BAP31 and NF-κB. These pathways contribute to enhanced HCC survival and progression. Additionally, HNF4α influences the stemness CSC, as indicated by increased expression of CD133, promoting tumor recurrence and drug resistance. The combined effects enhance HCC survival, progression, and worsen clinical outcomes. Created with BioRender (BioRender.com)
Paper: Hepatocyte nuclear factor 4-Alpha: a key regulator in liver carcinogenesis. Hayam Hamdy, et al. Cell Oncol (Dordr). 2025 May 20;48(4). PMC12238214, F4
Pathway figure: HNF4A regulates various pathways involved in HCC progression
